Left side:
- 4 x monapinone E: CHEBI:146004; formula C23H30O8, charge 0; SMILES COc1cc(O)c2c(O)c3c(cc2c1)C[C@@H](C[C@H](O)C[C@H](O)CCCCCO)OC3=O
- O2 [dioxygen]: CHEBI:15379; formula O2, charge 0; SMILES O=O
Right side:
- 2 x dinapinone E: CHEBI:146005; formula C46H58O16, charge 0; SMILES COc1cc2cc3c(c(O)c2c(O)c1-c1c(OC)cc2cc4c(c(O)c2c1O)C(=O)O[C@H](C[C@H](O)C[C@H](O)CCCCCO)C4)C(=O)O[C@H](C[C@H](O)C[C@H](O)CCCCCO)C3
- 2 x H2O [water]: CHEBI:15377; formula H2O, charge 0; SMILES O
Reaction SMILES (left to right): COC1=CC2=C(C(O)=C1)/C(O)=C1/C(=O)O[C@H](C[C@H](O)C[C@H](O)CCCCCO)C/C1=C/2.COC1=CC2=C(C(O)=C1)/C(O)=C1/C(=O)O[C@H](C[C@H](O)C[C@H](O)CCCCCO)C/C1=C/2.COC1=CC2=C(C(O)=C1)/C(O)=C1/C(=O)O[C@H](C[C@H](O)C[C@H](O)CCCCCO)C/C1=C/2.COC1=CC2=C(C(O)=C1)/C(O)=C1/C(=O)O[C@H](C[C@H](O)C[C@H](O)CCCCCO)C/C1=C/2.O=O>>COC1=CC2=C/C3=C(C(=O)O[C@H](C[C@H](O)C[C@H](O)CCCCCO)C3)/C(O)=C\2C(O)=C1C1=C(O)/C2=C(\O)C3=C(\C=C2\C=C/1OC)C[C@@H](C[C@H](O)C[C@H](O)CCCCCO)OC3=O.COC1=CC2=C/C3=C(C(=O)O[C@H](C[C@H](O)C[C@H](O)CCCCCO)C3)/C(O)=C\2C(O)=C1C1=C(O)/C2=C(\O)C3=C(\C=C2\C=C/1OC)C[C@@H](C[C@H](O)C[C@H](O)CCCCCO)OC3=O.[H]O[H].[H]O[H]
Status: approved, chemically balanced.

Enzymes curated in Swiss-Prot (1 proteins, 1 organisms):
- Talaromyces pinophilus (Penicillium pinophilum): MCE, Multicopper oxidase MCE (A0A1S7IUL2; physiological direction left-to-right; experimental; PMID:29468784)

Literature: PMID:29468784

These participants make up RHEA:62816: 4 monapinone E + O2 = 2 dinapinone E + 2 H2O
